Therapeutic Implications of microRNAs in Depressive Disorders: A Review
Therapeutic Implications of microRNAs in Depressive Disorders: A Review. Mubashir Hassan, et al. Int J Mol Sci. 2022 Nov;23(21):13530. PMC9658840, F4

Serotonin signaling pathway in depression. The amino acid tryptophan is converted into 5HTP, and the 5HTP is converted into 5HT.
